Caption: Solid arrows show the used pathways and their directions. Dashed arrows show available but not used pathways. Arrow size represents predicted flux though the pathways. Enzymes in this pathway: (1) glucose 1-dehydrogenase, (2) gluconolactonase, (3) gluconate dehydratase (4) 2-dehydro-3-deoxygluconokinase, (5) 2-dehydro-3-deoxy-phosphogluconate aldolase, (6) glyceraldehyde-3-phosphate dehydrogenase, (7) phosphoglycerate mutase, (8) phosphopyruvate hydratase, (9) pyruvate kinase, (10) pyruvate synthase, (11) citrate (Si)-synthase, (12) aconitate hydratase, (13) isocitrate dehydrogenase, (14) 2-oxoglutarate synthase, (15) succinate-CoA ligase, (16) succinate dehydrogenase, (17) fumarate hydratase, (18) malate dehydrogenase, (19) glucose 1-dehydrogenase, (20) galactonate dehydratase, (21) 2-keto-3-deoxygluconate aldolase, (22) aldehyde dehydrogenase, (23) glycerate kinase, (24) malate dehydrogenase, (25) phosphoenolpyruvate carboxykinase (GTP), (26) phosphoenolpyruvate carboxylase, ((27) pyruvate carboxylase, (28) triose-phosphate isomerase, (29) fructose-bisphosphate aldolase, (30) fructose-bisphosphatase, (31) glucose-6-phosphate isomerase, (32) beta-phosphoglucomutase, (33) glucose-1-phosphate adenylyltransferase, (34) starch synthase, (35) glucan 1,4-alpha-glucosidase, (36) 6-phospho-3-hexuloisomerase, (37) 3-hexulose-6-phosphate synthase, (38) ribose-5-phosphate isomerase, (39) ribose-phosphate diphosphokinase, (40) transketolase, (41) transketolase, (42) sulfite reductase, (43) phosphoadenylyl-sulfate reductase, (44) sulfate adenylyltransferase, (45) adenylyl-sulfate kinase, (46) 3′(2′),5′-bisphosphate nucleotidase, (47) phosphoglycerate kinase, (48) glyceraldehyde-3-phosphate dehydrogenase, (49) phenol 2-monooxygenase, (50) catechol 2,3-dioxygenase, (51) 2-hydroxymuconate-semialdehyde hydrolase, (52) 2-oxopent-4-enoate hydratase, (53) 4-hydroxy-2-ketovalerate aldolase, (54) aldehyde dehydrogenase, (55) acetate-CoA ligase.
Paper: Genome-Scale Reconstruction and Analysis of the Metabolic Network in the Hyperthermophilic Archaeon Sulfolobus Solfataricus. Thomas Ulas, et al. PLoS One. 2012;7(8):e43401. PMC3432047, F6
Pathway figure: Genome-Scale Reconstruction and Analysis of the Metabolic Network in the Hyperthermophilic Archaeon Sulfolobus Solfataricus
